 (BioModels MODEL2408040003): *Nicotinate and Nicotinamide Metabolism
Organism: an unnamed organism
7 reactions and 15 genes.

1. NAD kinase (NADK), EC 2.7.1.23
   ATP + NAD+ → ADP + H + NADP+  (cytosol)
   Genes: LdBPK_060480

2. N-Ribosylnicotinamide ribohydrolase (PUNP8I), EC 3.2.2.1
   H2O + N_Ribosylnicotinamide → H + Nicotinamide + D_Ribose  (cytosol)
   Genes: LdBPK_292910

3. nicotinamidase (NNAM), EC 3.5.1.19
   H2O + Nicotinamide → Ammonium + Nicotinate  (cytosol)
   Genes: LdBPK_010470

4. nicotinate phosphoribosyltransferase (NCTPPRT), EC 6.3.4.21
   Diphosphate + Nicotinate D ribonucleotide ⇌ H + Nicotinate + 5 Phospho alpha D ribose 1 diphosphate  (cytosol)
   Genes: LdBPK_331010

5. nicotinate-nucleotideadenylyltransferase (NNATr), EC 2.7.7.18
   ATP + H + Nicotinate D ribonucleotide → Diphosphate + Deamino_NAD  (cytosol)
   Genes: LdBPK_171450

6. NAD synthase (NADS2i), EC 6.3.5.1
   ATP + H2O + L_Glutamine + Deamino_NAD → H + AMP + Diphosphate + L_Glutamate + NAD+  (cytosol)
   Genes: LdBPK_321750

7. Nicotinate D-ribonucleotide kinase (NICRNTK), EC 2.7.1.-
   ADP + 2 H + Nicotinate D ribonucleotide ⇌ ATP + Nicotinate D ribonucleoside  (cytosol)
   Genes: LdBPK_300620 or LdBPK_292260 or LdBPK_130670 or LdBPK_300370 or LdBPK_321900 or LdBPK_364460 or LdBPK_070330 or LdBPK_270100 or LdBPK_110250

Genes: LdBPK_060480, LdBPK_321750, LdBPK_292910, LdBPK_171450, LdBPK_010470, LdBPK_331010, LdBPK_300620, LdBPK_292260, LdBPK_130670, LdBPK_300370, LdBPK_321900, LdBPK_364460, LdBPK_070330, LdBPK_270100, LdBPK_110250